isopropyl 4-hydroxybenzoate
Rattus norvegicus, Comparative Toxicogenomics Database, MeSH C098802

Isopropyl 4-hydroxybenzoate results in increased expression of mRNA:
- Pgr, S100g (PMID 19654335)

Isopropyl 4-hydroxybenzoate results in increased expression of protein:
- Pgr, S100g (PMID 19654335)

Isopropyl 4-hydroxybenzoate results in decreased expression of mRNA:
- Esr1 (PMID 19654335)

Isopropyl 4-hydroxybenzoate results in decreased expression of protein:
- Esr1 (PMID 19654335)

Interactions in context:
- Fulvestrant inhibits the reaction [isopropyl 4-hydroxybenzoate results in decreased expression of ESR1 mRNA] (PMID 19654335)
- Fulvestrant inhibits the reaction [isopropyl 4-hydroxybenzoate results in decreased expression of ESR1 protein] (PMID 19654335)
- Fulvestrant inhibits the reaction [isopropyl 4-hydroxybenzoate results in increased expression of PGR mRNA] (PMID 19654335)
- Fulvestrant inhibits the reaction [isopropyl 4-hydroxybenzoate results in increased expression of PGR protein] (PMID 19654335)
- Fulvestrant inhibits the reaction [isopropyl 4-hydroxybenzoate results in increased expression of S100G mRNA] (PMID 19654335)
- Fulvestrant inhibits the reaction [isopropyl 4-hydroxybenzoate results in increased expression of S100G protein] (PMID 19654335)
